FBXO3 (Homo sapiens): relations recorded in Comparative Toxicogenomics Database
This database curates links between chemicals and genes. Its gene-to-gene pairs are inferred by rule, often only because both genes are linked to the same chemical, so the cited papers may not show a direct effect.

FBXO3 has its expression controlled by INS [PMID 28628672]; NOG [PMID 27188386].
FBXO3 is affected by 2-methylcholine [PMID 21179406]; 3-isobutyl-1-methyl-7H-xanthine [PMID 28628672]; 4,4'-sulfonyldiphenol [PMID 31601247]; Arsenic [PMID 18414638, 32525701]; Zinc deficiency [PMID 22171008]; acrolein [PMID 32699268]; alpha-pinene [PMID 32699268]; benzo[a]pyrene [PMID 27901495]; bisphenol A [PMID 28628672, 31601247]; cadmium atom [PMID 24376830, 35301059]; calcitriol [PMID 16002434]; copper(II) sulfate [PMID 19549813]; cyclosporin A [PMID 25562108]; dexamethasone [PMID 28628672]; diazinon [PMID 22964155]; dicrotophos [PMID 28302478]; dorsomorphin [PMID 27188386]; doxorubicin [PMID 29803840]; fulvestrant [PMID 31601247]; hydrogen peroxide [PMID 20044591]; indometacin [PMID 28628672]; ivermectin [PMID 32959892]; leflunomide [PMID 28988120]; methylmercury chloride [PMID 28001369]; ozone [PMID 32699268].
FBXO3 is affected by p-chloromercuribenzoic acid [PMID 26272509, 27188386]; paracetamol [PMID 21420995]; quercetin [PMID 21632981]; thimerosal [PMID 27188386]; trichostatin A [PMID 28542535]; valproic acid [PMID 22083351, 25979313, 28001369, 29154799]; volatile organic compound [PMID 32699268]; vorinostat [PMID 27188386].